Organism: Pseudomonas aeruginosa PAO1
Source: CollecTF

Repressed targets (3):
Operon PA4354 to PA4356
  - PA4354, hypothetical protein: site ATATCGTCCCACACCGATATATAGTTCGTCCCAACCCGAT at NC_002516.2:4881989-4882028, Beta-gal reporter assay, EMSA, Motif-discovery, qRT-PCR [RNA], PMID 22820840
  - PA4355, major facilitator superfamily transporter
  - xenB (PA4356), xenobiotic reductase

Regulon: PyeR regulon
Regulator gene: Q9HW47, hypothetical protein
